# phosphoenolpyruvate---glycerone phosphotransferase subunit DhaM
KEGG ortholog K05881
Symbol: dhaM
EC: 2.7.1.121

Reactions catalysed:
  Phosphoenolpyruvate + Glycerone <=> Pyruvate + Glycerone phosphate (R01012)

Pathways:
  Glycerolipid metabolism (map00561)
  Metabolic pathways (map01100)

Functional classification:
  KEGG Orthology (KO) > Brite Hierarchies > Protein families: signaling and cellular processes > Transporters
  Enzymes > 2. Transferases > 2.7  Transferring phosphorus-containing groups > 2.7.1  Phosphotransferases with an alcohol group as acceptor > 2.7.1.121  phosphoenolpyruvate---glycerone phosphotransferase
  Transporters > Phosphotransferase system (PTS) > Enzyme II > EI/HPr/EIIA hybrid protein

Genes in model organisms:
  Escherichia coli K-12 MG1655: dhaM

Cross-references:
  COG: COG3412
  GO: 0047324

References:
  Monniot C et al. Novel listerial glycerol dehydrogenase- and phosphoenolpyruvate-dependent dihydroxyacetone kinase system connected to the pentose phosphate pathway. J Bacteriol 194:4972-82 (2012) doi:10.1128/JB.00801-12
